MNXR162191: Phospholipase D (20:5(5Z,8Z,11Z,14Z,17Z)/18:3(9Z,12Z,15Z)) (phosphatidylethanolamine)

Reaction: 1-5,8,11,14,17-eicosapentaenoyl-2-9,12,15-octadecatrienoyl-sn-glycerol-3-phosphate + ethanolamine = Phosphatidylethanolamine(20:5(5Z,8Z,11Z,14Z,17Z)/18:3(9Z,12Z,15Z)) + H2O
Not balanced or not checked.

The same reaction in each source database:
- BiGG PLDPE_EPA_ALNA_c (Phospholipase D (20:5(5Z,8Z,11Z,14Z,17Z)/18:3(9Z,12Z,15Z)) (phosphatidylethanolamine)): Ethanolamine + H+ + 1-5,8,11,14,17-eicosapentaenoyl-2-9,12,15-octadecatrienoyl-sn-glycerol-3-phosphate = H2O H2O + Phosphatidylethanolamine(20:5(5Z,8Z,11Z,14Z,17Z)/18:3(9Z,12Z,15Z))
